pyridafenthion
Mus musculus, Comparative Toxicogenomics Database, MeSH C010418

Interactions in context:
- pyridafenthion binds to and results in increased activity of NR1I2 protein (PMID 21115097)
